Y2 receptor
Class: G protein-coupled receptor
Family: Neuropeptide Y receptors
Genes: human NPY2R; mouse Npy2r; rat Npy2r

Ligands:
Endogenous: PYY-(3-36) [PYY] (agonist, full agonist; pKi 9.2-9.7; human; PMID 8632753, 7592910)
Endogenous: neuropeptide Y [NPY|Npy|Npy] (agonist; human)
Endogenous: neuropeptide Y [NPY|Npy|Npy] (agonist, full agonist; pKi 9.4; rat; PMID 11408607)
Endogenous: neuropeptide Y [NPY|Npy|Npy] (agonist, full agonist; pKi 9.3-9.5; human; PMID 8632753, 7592910)
Endogenous: neuropeptide Y-(3-36) [NPY|Npy|Npy] (agonist, full agonist; human)
Endogenous: peptide YY [PYY] (agonist; human)
Endogenous: peptide YY [PYY] (agonist, full agonist; pKi 9.5-9.8; human; PMID 8632753, 7592910)
N-α-Ac-PYY-(22-36) (rat) (agonist, full agonist; pKi 8.8; rat; PMID 11408607)
N-α-Ac-PYY-(25-36) (rat) (agonist, full agonist; pKi 9.1; rat; PMID 11408607)
C2-NPY (pig) (agonist, full agonist; pKi 8.5; human; PMID 7592910)
NPY [NPY] (agonist, full agonist; pKi 9.1-9.3; human; PMID 8632753, 7592910)
NPY-(13-36) (human) (agonist, full agonist; pKi 8.9; rat; PMID 11408607)
NPY-(13-36) (pig) (agonist, full agonist; pKi 8.6-8.7; human; PMID 8632753, 7592910)
NPY-(16-36) (pig) (agonist, full agonist; pKi 8.2; human; PMID 7592910)
NPY-(2-36) (agonist, full agonist; pKi 8.8; human; PMID 7592910)
NPY-(2-36) (pig) (agonist, full agonist; pKi 8.6-9.3; human; PMID 8632753, 7592910)
NPY-(20-36) (pig) (agonist, full agonist; pKi 8.5; human; PMID 7592910)
NPY-(22-36) (pig) (agonist, full agonist; pKi 7.4; human; PMID 7592910)
NPY-(26-36) (pig) (agonist, full agonist; pKi 6.5; human; PMID 7592910)
NPY-(3-36) (pig) (agonist, full agonist; pKi 9.2; human; PMID 8632753)
NPY-(3-36) (pig) (agonist, full agonist; pKi 9.1; rat; PMID 11408607)
PYY-(13-36) (mouse, rat, pig) (agonist, full agonist; pKi 8.8-9.4; human; PMID 8632753, 7592910)
PYY-(3-36) (pig) (agonist, full agonist; pKi 9.9; rat; PMID 11408607)
[125I]NPY (human, mouse, rat) (agonist, full agonist; pKd 9.2; human; PMID 7559383)
[125I]PYY (agonist, full agonist; pKd 9.6; human; PMID 7559383)
[125I]PYY-(3-36) (human) (agonist, full agonist; human)
[Ala31,Aib32]NPY (pig) (agonist, full agonist; pIC50 6.1; human; PMID 12069595)
[D-Trp32]NPY (agonist, full agonist; pKi 7.3; rat; PMID 11408607)
[D-Trp32]NPY (agonist, full agonist; pKi 6.8; human; PMID 8632753)
[Leu31,Pro34]NPY (agonist, full agonist; pKi 6.2; human; PMID 7592910)
[Leu31,Pro34]NPY (pig) (agonist, full agonist; pKi 6.1; human; PMID 8632753)
[Leu31,Pro34]PYY (human) (agonist, full agonist; pKi 6.2; human; PMID 8632753)
[Pro34]PYY (human) (agonist, full agonist; pKi 6.3; human; PMID 8632753)
peptide YY [Pyy|Pyy|PYY] (agonist, full agonist; pKi 9.5; human; PMID 7592910)
peptide YY [Pyy|Pyy|PYY] (agonist, full agonist; pKi 10.0; rat; PMID 11408607)
BIIE0246 (antagonist; pKi 8.0; rat; PMID 11408607)
BIIE0246 (antagonist, selective; pIC50 8.5; human; PMID 10611450)
JNJ-5207787 (antagonist, selective; pIC50 6.9-7.1; human; PMID 14617685)
SF-11 [PMID: 31267743] (antagonist; pIC50 6.7; human; PMID 24365162)

Rank order of potency: peptide YY = peptide YY(3-36) = neuropeptide Y = neuropeptide Y(3-36) >> pancreatic polypeptide (Human)
Rank order of potency: peptide YY = peptide YY(3-36) = neuropeptide Y = neuropeptide Y(3-36) >> pancreatic polypeptide (Mouse)
Rank order of potency: peptide YY = peptide YY(3-36) = neuropeptide Y = neuropeptide Y(3-36) >> pancreatic polypeptide (Pig)
Rank order of potency: peptide YY = peptide YY(3-36) = neuropeptide Y = neuropeptide Y(3-36) >> pancreatic polypeptide (Rat)